Organism: Salmonella newport (strain SL254)

Member: S-adenosylmethionine:tRNA ribosyltransferase-isomerase, gene queA (SNSL254_A0449), UniProt B4SWP5, EC 2.4.99.17
  7-aminomethyl-7-carbaguanosine(34) in tRNA + S-adenosyl-L-methionine = epoxyqueuosine(34) in tRNA + adenine + L-methionine + 2 H(+) [RHEA:32155]
  Location: Cytoplasm
  Function: Transfers and isomerizes the ribose moiety from AdoMet to the 7-aminomethyl group of 7-deazaguanine (preQ1-tRNA) to give epoxyqueuosine (oQ-tRNA).
  Evidence for the pathway: by sequence model
Member: NADPH-dependent 7-cyano-7-deazaguanine reductase, gene queF (SNSL254_A3191), UniProt B4T4W1, EC 1.7.1.13
  7-aminomethyl-7-carbaguanine + 2 NADP(+) = 7-cyano-7-carbaguanine + 2 NADPH + 3 H(+) [RHEA:13409]
  Location: Cytoplasm
  Evidence for the pathway: by sequence model
Member: Queuine tRNA-ribosyltransferase, gene tgt (SNSL254_A0451), UniProt B4SWP7, EC 2.4.2.29
  7-aminomethyl-7-carbaguanine + guanosine(34) in tRNA = 7-aminomethyl-7-carbaguanosine(34) in tRNA + guanine [RHEA:24104]
  Cofactors: Zn(2+)
  Function: Catalyzes the base-exchange of a guanine (G) residue with the queuine precursor 7-aminomethyl-7-deazaguanine (PreQ1) at position 34 (anticodon wobble position) in tRNAs with GU(N) anticodons (tRNA-Asp, -Asn, -His and -Tyr). Catalysis occurs through a double-displacement mechanism. The nucleophile active site attacks the C1' of nucleotide 34 to detach the guanine base from the RNA, forming a covalent enzyme-RNA intermediate. The proton acceptor active site deprotonates the incoming PreQ1, allowing a nucleophilic attack on the C1' of the ribose to form the product. After dissociation, two additional enzymatic reactions on the tRNA convert PreQ1 to queuine (Q), resulting in the hypermodified nucleoside queuosine (7-(((4,5-cis-dihydroxy-2-cyclopenten-1-yl)amino)methyl)-7-deazaguanosine).
  Evidence for the pathway: by sequence model

Pathway: tRNA-queuosine biosynthesis (trna modification) in Salmonella newport (strain SL254).
